Organism: Staphylococcus aureus (strain Newman)

Sub-pathway: AMP from adenine
Step 1 of 1: Adenine phosphoribosyltransferase, gene apt (NWMN_1537), UniProt A6QHH7, EC 2.4.2.7
  AMP + diphosphate = 5-phospho-alpha-D-ribose 1-diphosphate + adenine [RHEA:16609]
  Location: Cytoplasm
  Function: Catalyzes a salvage reaction resulting in the formation of AMP, that is energically less costly than de novo synthesis.
  Evidence for the pathway: by sequence model

Pathway: AMP biosynthesis via salvage pathway (purine metabolism) in Staphylococcus aureus (strain Newman).
